Bnc1 (MGI:MGI:1097164)
Organism: Mus musculus
Type: Gene Ontology causal activity model

Annotated activities:
- Bnc1 acts causally upstream of or within positive regulation of epithelial cell proliferation (occurs in cornea epithelium) [mutant phenotype: PMID 17971852]
- Bnc1 acts causally upstream of or within chromosome organization (occurs in early embryonic cell (metazoa)) [mutant phenotype: PMID 16624857]
- Bnc1 acts causally upstream of or within regulation of transcription by RNA polymerase I [mutant phenotype: PMID 16624857]
- Bnc1 acts causally upstream of or within regulation of transcription by RNA polymerase II [mutant phenotype: PMID 16624857]
- Bnc1 acts causally upstream of or within wound healing (occurs in cornea epithelium) [mutant phenotype: PMID 17971852]
Other statements:
- Bnc1 (located in cytoplasm (part of basal cell of epidermis; part of epidermis)) [direct assay: PMID 9810705]
- Bnc1 (located in nucleus (part of hair follicle cell; part of hair bulb)) [direct assay: PMID 9810705]